1-octadecanoyl-2-(5Z,8Z,11Z,14Z-eicosatetraenoyl)-sn-glycerol + CDP-choline = 1-octadecanoyl-2-(5Z,8Z,11Z,14Z-eicosatetraenoyl)-sn-glycero-3-phosphocholine + CMP + H(+)
Rhea reaction RHEA:54344

Left side:
- 1-octadecanoyl-2-(5Z,8Z,11Z,14Z-eicosatetraenoyl)-sn-glycerol [1-stearoyl-2-arachidonoyl-sn-glycerol]: CHEBI:75728; formula C41H72O5, charge 0; SMILES CCCCC/C=C\C/C=C\C/C=C\C/C=C\CCCC(=O)O[C@@H](CO)COC(=O)CCCCCCCCCCCCCCCCC
- CDP-choline [CDP-choline(1−)]: CHEBI:58779; formula C14H25N4O11P2, charge -1; SMILES C[N+](C)(C)CCOP(=O)([O-])OP(=O)([O-])OC[C@H]1O[C@@H](n2ccc(N)nc2=O)[C@H](O)[C@@H]1O
Right side:
- 1-octadecanoyl-2-(5Z,8Z,11Z,14Z-eicosatetraenoyl)-sn-glycero-3-phosphocholine [1-stearoyl-2-arachidonoyl-sn-glycero-3-phosphocholine]: CHEBI:74965; formula C46H84NO8P, charge 0; SMILES CCCCC/C=C\C/C=C\C/C=C\C/C=C\CCCC(=O)O[C@H](COC(=O)CCCCCCCCCCCCCCCCC)COP(=O)([O-])OCC[N+](C)(C)C
- CMP [cytidine 5'-monophosphate(2−)]: CHEBI:60377; formula C9H12N3O8P, charge -2; SMILES Nc1ccn([C@@H]2O[C@H](COP(=O)([O-])[O-])[C@@H](O)[C@H]2O)c(=O)n1
- H(+) [hydron]: CHEBI:15378; formula H, charge 1; SMILES [H+]
Reaction SMILES (left to right): CCCCC/C=C\C/C=C\C/C=C\C/C=C\CCCC(=O)O[C@@H](CO)COC(=O)CCCCCCCCCCCCCCCCC.C[N+](C)(C)CCOP(=O)([O-])OP(=O)([O-])OC[C@H]1O[C@@H](N2C=CC(N)=NC2=O)[C@H](O)[C@@H]1O>>CCCCC/C=C\C/C=C\C/C=C\C/C=C\CCCC(=O)O[C@H](COC(=O)CCCCCCCCCCCCCCCCC)COP(=O)([O-])OCC[N+](C)(C)C.NC1=NC(=O)N([C@@H]2O[C@H](COP(=O)([O-])[O-])[C@@H](O)[C@H]2O)C=C1.[H+]
Status: approved, chemically balanced.
Gene Ontology function: GO:0004142 diacylglycerol cholinephosphotransferase activity
Specific form of: CDP-choline + a 1,2-diacyl-sn-glycerol = a 1,2-diacyl-sn-glycero-3-phosphocholine + CMP + H(+) (RHEA:32939)

Enzymes curated in Swiss-Prot (7 proteins, 7 organisms):
- Homo sapiens (Human): CHPT1, Cholinephosphotransferase 1 (Q8WUD6; physiological direction left-to-right; experimental; PMID:10893425)
- Bos taurus (Bovine): CHPT1, Cholinephosphotransferase 1 (Q1LZE6; physiological direction left-to-right; by similarity)
- Danio rerio (Zebrafish) (Brachydanio rerio): chpt1, Cholinephosphotransferase 1 (Q7ZW02; physiological direction left-to-right; by similarity)
- Gallus gallus (Chicken): CHPT1, Cholinephosphotransferase 1 (Q5ZHQ5; physiological direction left-to-right; by similarity)
- Mus musculus (Mouse): Chpt1, Cholinephosphotransferase 1 (Q8C025; physiological direction left-to-right; by similarity)
- Rattus norvegicus (Rat): Chpt1, Cholinephosphotransferase 1 (Q66H21; physiological direction left-to-right; by similarity)
- Xenopus laevis (African clawed frog): chpt1, Cholinephosphotransferase 1 (Q4KLV1; physiological direction left-to-right; by similarity)

Literature: PMID:10893425
